Organism: Mus musculus

Receptors in cell-cell communication lists:
A0A0R4J0I9: listed by OmniPath ligrecextra; PMID 32196115
Atp1a3 (Sodium/potassium-transporting ATPase subunit alpha-3): listed by OmniPath ligrecextra; PMID 16630822
Dag1 (Dystroglycan 1): listed by OmniPath ligrecextra; stimulation; PMID 30478082, 28581497, 7531888
Itgb1 (Integrin beta-1): listed by OmniPath ligrecextra; PMID 9367446
Lrp4 (Low-density lipoprotein receptor-related protein 4): listed by OmniPath ligrecextra; stimulation; PMID 18848351, 37252960, 23458718
Musk (Muscle, skeletal receptor tyrosine-protein kinase): listed by OmniPath ligrecextra; stimulation; PMID 8653787, 23331499, 37252960, 18848351
Ptprs (Receptor-type tyrosine-protein phosphatase S): listed by OmniPath ligrecextra; PMID 11865065

Ligand: M0QWP1